PROTEIN-C-TERMINAL-S-ETC-CYSTEINE (cpd27815) in ModelSEED biochemistry

formula C20H32N2O3R2S, charge 0; SMILES *[NH2+][C@@H](*)C(=O)N[C@@H](CSC/C=C(\C)CC/C=C(\C)CCC=C(C)C)C(=O)[O-]

Synonyms: a [protein] C-terminal S-farnesyl-L-cysteine

MetaCyc PROTEIN-C-TERMINAL-S-ETC-CYSTEINE

Formed in:
- Protein-S-farnesyl-L-cysteines <=> PROTEIN-C-TERMINAL-S-ETC-CYSTEINE + Peptides (rxn22058, EC 3.4.24.84)
- H2O + PROTEIN-C-TERMINAL-S-FARNESYL-L-CYSTEINE <=> H+ + Methanol + PROTEIN-C-TERMINAL-S-ETC-CYSTEINE (rxn24904, EC 3.1.1.-)
- H2O + Farnesylated-CAAX-proteins <=> PROTEIN-C-TERMINAL-S-ETC-CYSTEINE + TRIPEPTIDES (rxn45633, EC 3.4.24.84)
Consumed in:
- S-Adenosyl-L-methionine + PROTEIN-C-TERMINAL-S-ETC-CYSTEINE <=> S-Adenosyl-homocysteine + PROTEIN-C-TERMINAL-S-FARNESYL-L-CYSTEINE (rxn17402, EC 2.1.1.100)